UPR activation
Endoplasmic Reticulum Unfolded Protein Response, Aging and Exercise: An Update. Brisamar Estébanez, et al. Front Physiol. 2018;9:1744. PMC6290262, F1

UPR activation. BiP dissociation from PERK, IRE1, and ATF6 initiates UPR through both PERK and IRE1 oligomerization and activation via trans-autophosphorylation and ATF6 translocation to the Golgi complex. Activated PERK phosphorylates eIF2a and stimulates ATF4 activity, which induces ERS target genes that are involved in amino acid metabolism, redox reactions, and protein secretion, thus to promote cell survival. A prolonged ATF4 activation leads to induction of CHOP. IRE1 dimerization catalyzes the splicing of XBP1 mRNA to synthetize a 54 kDa protein (sXBP1) which induces the expression of chaperones, as BiP, and components of the ERAD pathway. BiP also participates in cellular process such as autophagy, mitophagy, and apoptosis. In order to restore normal ER function, new synthesized BiP binds to PERK, IRE1, and to unfolded proteins, to refold them. ATF6 translocates to the Golgi, where it is cleaved in an active N-terminal 50 kDa domain. This active fragment is translocated to the nucleus where upregulates ER-associated chaperones and protein degradation factors, as well as CHOP and XBP1 expression.

Candidate Homo sapiens genes, from OCR of the figure and alias matching: XBP1, ATF4, ATF6
Candidate Mus musculus genes, from OCR of the figure and alias matching: Xbp1, Atf4, Atf6
